Pathway figure: Diagrammatic representation of epithelial-to-mesenchymal transition (EMT)
Paper: Targeting cancer stem cell plasticity and tumor microenvironment crosstalk: a comprehensive review. Mutaz Jamal Al-khreisat, et al. Discov Oncol. 2026 Dec;17(NA). PMC12834896, F1
Possible Homo sapiens genes, matched automatically to the figure's text: SNAI2, SNAI1, ZEB2, ZEB1, ITK, SLC22A3, TWIST1, WNT1, WNT2, WNT2B, WNT3, WNT3A, WNT4, WNT6, WNT7A, WNT7B, WNT8A, WNT8B, WNT9A, WNT9B, WNT10A, WNT10B, WNT11, WNT16, WNT5A, WNT5B, TGFB1, TGFB2, TGFB3, NOTCH1, NOTCH2, NOTCH3, NOTCH4

Caption: Diagrammatic representation of epithelial-to-mesenchymal transition (EMT). Epithelial cells with apical-basal polarity and adherens junctions lose polarity and intercellular adhesion under the influence of EMT-inducing transcription factors (Snail, Slug, Zeb1/2, Twist), microRNAs, and key signaling pathways (TGF-β, WNT, Notch, Hippo). This transition drives the acquisition of a mesenchymal phenotype characterized by enhanced motility, invasiveness, and resistance to apoptosis, ultimately contributing to cancer progression, metastasis, and CSC-like properties [29]
